MNXR196927: reaction in the MetaNetX namespace

Reaction: 12a-deshydroxy-desmethylanthrotainin (MNXM1368210) + H(+) (MNXM1) + O2 (MNXM735438) + NADPH (MNXM738702) = desmethylanthrotainin (MNXM148215) + NADP(+) (MNXM5) + H2O (WATER)
Mass and charge balanced.
Compounds:
- 12a-deshydroxy-desmethylanthrotainin (MNXM1368210; metacycM:CPD-17876), C19H14NO8, charge -1, SMILES NC(=O)C1=C([O-])C[C@]2(O)CC3=CC4=CC(O)=CC(O)=C4C(O)=C3C(=O)C2C1=O
- H(+) (MNXM1; mnx:PROTON), H, charge 1, SMILES [H+]
- O2 (MNXM735438; chebi:15379), O2, charge 0, SMILES O=O
- NADPH (MNXM738702; chebi:57783), C21H26N7O17P3, charge -4, SMILES NC(=O)C1=CN([C@@H]2O[C@H](COP(=O)([O-])OP(=O)([O-])OC[C@H]3O[C@@H](N4C=NC5=C4N=CN=C5N)[C@H](OP(=O)([O-])[O-])[C@@H]3O)[C@@H](O)[C@H]2O)C=CC1
- desmethylanthrotainin (MNXM148215; metacycM:CPD-17873), C19H14NO9, charge -1, SMILES NC(=O)C1=C([O-])C[C@]2(O)CC3=CC4=CC(O)=CC(O)=C4C(O)=C3C(=O)[C@]2(O)C1=O
- NADP(+) (MNXM5; chebi:58349), C21H25N7O17P3, charge -3, SMILES NC(=O)C1=CC=C[N+]([C@@H]2O[C@H](COP(=O)([O-])OP(=O)([O-])OC[C@H]3O[C@@H](N4C=NC5=C4N=CN=C5N)[C@H](OP(=O)([O-])[O-])[C@@H]3O)[C@@H](O)[C@H]2O)=C1
- H2O (WATER; mnx:WATER), H2O, charge 0, SMILES [H]O[H]
EC numbers: 1.14.13

The same reaction in each source database:
- MetaCyc RXN-16579: 12a-deshydroxy-desmethylanthrotainin + NADPH + H+ + dioxygen => desmethylanthrotainin + NADP+ + H2O
